# sporulation-specific protein 4
KEGG ortholog K12772
Symbol: SPS4

[Pathways]
* Meiosis - yeast (map04113)

[Genes in model organisms]
* Saccharomyces cerevisiae (budding yeast): SPS4

[References]
* Hollingsworth NM. Deconstructing meiosis one kinase at a time: polo pushes past pachytene. Genes Dev 22:2596-600 (2008) PMID:18832063
* Chu S and Herskowitz I. Gametogenesis in yeast is regulated by a transcriptional cascade dependent on Ndt80. Mol Cell 1:685-96 (1998) PMID:9660952
